SUMO3 (SMT3 suppressor of mif two 3 homolog 3 (S. cerevisiae))
Signalling relations curated in SPIKE. Organism: Homo sapiens.

Downstream: SUMO3 inhibits (-) the regulation of PARP1 by EP300 by sumoylation, acting on PARP1 [Messner 2009, PMID 19622798]
Interacts with: PIAS4 (IP) [PMID 15383276, 16713569]; RCOR1 (IP) [PMID 19394292]; SAE1 (IP) [PMID 17353931]; VIM (IP) [PMID 16169070]; UBE2I (IP) [PMID 16713569, 17353931]; BMAL1 [PMID 18644859]